Reaction: Linoleoyl-ACP (n-C18 2ACP) + 1-octadec-9-12-dienoyl-sn-glycerol 3-phosphate = 1,2-dioctadec-9-12-dienoyl-sn-glycerol 3-phosphate + acyl carrier protein
Not balanced or not checked.
Compounds:
- Linoleoyl-ACP (n-C18 2ACP) (MNXM146580; biggM:octe_9_12_ACP)
- 1-octadec-9-12-dienoyl-sn-glycerol 3-phosphate (MNXM147683; biggM:1odec912eg3p)
- 1,2-dioctadec-9-12-dienoyl-sn-glycerol 3-phosphate (MNXM147354; biggM:pa182_9_12)
- acyl carrier protein (named as in the source reaction)

The same reaction in each source database:
- BiGG: Acyl carrier protein + 1,2-dioctadec-9-12-dienoyl-sn-glycerol 3-phosphate = 1-octadec-9-12-dienoyl-sn-glycerol 3-phosphate + Linoleoyl-ACP (n-C18 2ACP)

Names: 1-octadec-enoyl-sn-glycerol 3-phosphate O-acyltransferase (n-C18 2)

Source identifiers: BiGG AGPAT182_9_12
MetaNetX MNXR95575
